Visual conditions and ON/OFF pathway alterations on axial elongation
Mechanisms Underlying Myopia Progression from Visual Signaling to Metabolic Remodeling in Retina. Yajing Yang, et al. JMA J. 2025 Aug 1;8(4). PMC12598307, F1

Effects of visual conditions and ON/OFF pathway alterations on axial elongation. This schematic illustrates how visual and genetic factors disrupt ON/OFF signaling and promote axial elongation. Hyperopic defocus impairs ON pathway signaling and disrupts feedback control of axial growth. Nyx and Lrit3 mutations impair ON signaling and increase myopia susceptibility. Mesopic light sustains rod-driven ON input, while high contrast enhances OFF activation. These changes disrupt emmetropization feedback and drive ocular elongation.PR: Photoreceptor; OS: outer segment; IS: inner segment; ONL: outer nuclear layer; OPL: outer plexiform layer; INL: inner nuclear layer; IPL: inner plexiform layer; GCL: ganglion cell layer; CBC: cone bipolar cell; RB: rod bipolar cell

Text mining of the figure suggests these Homo sapiens genes: LRIT3, NYX, GC
